myrtenal
Apis mellifera, Comparative Toxicogenomics Database, MeSH C061545

Myrtenal results in increased activity of protein:
- HSTRPA (PMID 29445768)

Interactions in context:
- [myrtenal results in increased activity of HSTRPA protein] which results in increased uptake of Calcium (PMID 29445768)
